Trmu (MGI:MGI:1919276)
Organism: Mus musculus
Type: Gene Ontology causal activity model

Other statements:
- Trmu (located in mitochondrion) [high throughput direct assay: PMID 18614015]